Caffeine (part 2 of 2)
Rattus norvegicus, Comparative Toxicogenomics Database, MeSH D002110

- Caffeine results in increased cholesterol biosynthetic process, in Serum (PMID 29800656, 30825513)
- Caffeine results in increased cholesterol biosynthetic process, in Liver (PMID 30825513)
- Caffeine results in increased cholesterol biosynthetic process, in Fetus, Liver (PMID 30825513)
- Caffeine inhibits the reaction [[Dietary Fats affects cholesterol metabolic process] which results in decreased abundance of Cholesterol, HDL], in Serum (PMID 29249184)
- Caffeine inhibits the reaction [[Dietary Fats affects cholesterol metabolic process] which results in increased abundance of Cholesterol], in Serum (PMID 29249184)
- Caffeine results in increased corticosterone secretion, in Serum (PMID 30776459)
- Caffeine results in increased corticosterone secretion, in Fetus, Serum (PMID 30776459)
- Caffeine results in decreased endoplasmic reticulum organization, in Fetus, Hepatocytes (PMID 30776459)
- Caffeine results in decreased estrous cycle, in Genitalia, Female (PMID 28111094)
- Caffeine results in increased evoked excitatory postsynaptic potential, in CA1 Region, Hippocampal, Pyramidal Cells (PMID 34536444)
- Caffeine results in decreased external genitalia morphogenesis, in Vagina (PMID 28111094)
- Caffeine results in decreased female genitalia morphogenesis, in Vagina (PMID 28111094)
- Caffeine affects glomerular basement membrane development, in Fetus, Kidney (PMID 31306741)
- Caffeine affects glomerular basement membrane development, in Kidney (PMID 31306741)
- Caffeine results in increased glutamate metabolic process, in Fetus, Hippocampus (PMID 35917217)
- [Caffeine results in increased glutamate metabolic process] which results in decreased abundance of Glutamic Acid, in Fetus, Hippocampus (PMID 35917217)
- Caffeine inhibits the reaction [[Dietary Fats affects glutathione metabolic process] which results in decreased abundance of Glutathione], in Liver (PMID 29249184)
- Caffeine results in increased glutathione transferase activity, in Serum (PMID 30776459)
- [Caffeine co-treated with Ephedrine] results in increased glycerol transmembrane transport, in Adipocytes, Cells, Cultured (PMID 2307116)
- [[Caffeine co-treated with Ephedrine] results in increased glycerol transmembrane transport] which results in increased secretion of Glycerol, in Adipocytes, Cells, Cultured (PMID 2307116)
- Caffeine results in decreased histone H3-K14 acetylation, in Fetus (PMID 24717552)
- Caffeine results in increased histone H3-K14 acetylation, in Liver (PMID 30825513)
- Caffeine results in increased histone H3-K14 acetylation, in Fetus, Liver (PMID 30776459, 30825513)
- [Caffeine results in increased histone H3-K14 acetylation] which results in increased expression of FASN mRNA, in Fetus, Liver (PMID 30776459)
- [Caffeine results in increased histone H3-K14 acetylation] which results in increased expression of HMGCR mRNA, in Liver (PMID 30825513)
- [Caffeine results in increased histone H3-K14 acetylation] which results in increased expression of HMGCR mRNA, in Fetus, Liver (PMID 30825513)
- [Caffeine results in increased histone H3-K14 acetylation] which results in increased expression of HMGCS1 mRNA, in Liver (PMID 30825513)
- [Caffeine results in increased histone H3-K14 acetylation] which results in increased expression of HMGCS1 mRNA, in Fetus, Liver (PMID 30825513)
- [Caffeine results in increased histone H3-K14 acetylation] which results in increased expression of SREBF1 mRNA, in Fetus, Liver (PMID 30776459)
- [Caffeine results in increased histone H3-K14 acetylation] which results in increased expression of SREBF2 mRNA, in Liver (PMID 30825513)
- [Caffeine results in increased histone H3-K14 acetylation] which results in increased expression of SREBF2 mRNA, in Fetus, Liver (PMID 30825513)
- Caffeine results in increased histone H3-K27 acetylation, in Liver (PMID 30825513)
- Caffeine results in increased histone H3-K27 acetylation, in Fetus, Liver (PMID 30776459, 30825513)
- [Caffeine results in increased histone H3-K27 acetylation] which results in increased expression of FASN mRNA, in Fetus, Liver (PMID 30776459)
- [Caffeine results in increased histone H3-K27 acetylation] which results in increased expression of HMGCR mRNA, in Liver (PMID 30825513)
- [Caffeine results in increased histone H3-K27 acetylation] which results in increased expression of HMGCR mRNA, in Fetus, Liver (PMID 30825513)
- [Caffeine results in increased histone H3-K27 acetylation] which results in increased expression of HMGCS1 mRNA, in Liver (PMID 30825513)
- [Caffeine results in increased histone H3-K27 acetylation] which results in increased expression of HMGCS1 mRNA, in Fetus, Liver (PMID 30825513)
- [Caffeine results in increased histone H3-K27 acetylation] which results in increased expression of SREBF1 mRNA, in Fetus, Liver (PMID 30776459)
- [Caffeine results in increased histone H3-K27 acetylation] which results in increased expression of SREBF2 mRNA, in Liver (PMID 30825513)
- [Caffeine results in increased histone H3-K27 acetylation] which results in increased expression of SREBF2 mRNA, in Fetus, Liver (PMID 30825513)
- Caffeine results in decreased histone H3-K9 acetylation, in Fetus (PMID 24717552)
- Caffeine results in decreased histone H3-K9 acetylation, in Cartilage, Articular (PMID 32663519)
- [Caffeine results in decreased histone H3-K9 acetylation] which results in decreased expression of ACAN mRNA, in Cartilage, Articular (PMID 32663519)
- [Caffeine results in decreased histone H3-K9 acetylation] which results in decreased expression of COL2A1 mRNA, in Cartilage, Articular (PMID 32663519)
- [Caffeine results in decreased histone H3-K9 acetylation] which results in decreased expression of SOX9 mRNA, in Cartilage, Articular (PMID 32663519)
- [Caffeine results in decreased histone H3-K9 acetylation] which results in decreased expression of TGFB1 mRNA, in Cartilage, Articular (PMID 32663519)
- [Caffeine results in decreased histone H3-K9 acetylation] which results in decreased expression of TGFBR1 mRNA, in Cartilage, Articular (PMID 32663519)
- [Isoproterenol co-treated with Caffeine] results in decreased hydrogen sulfide biosynthetic process, in Plasma (PMID 29447158)
- Caffeine inhibits the reaction [Dietary Fats results in increased inflammatory response], in Liver (PMID 29249184)
- Caffeine results in increased inflammatory response, in Kidney (PMID 37865952)
- [potassium bromate co-treated with Caffeine] results in increased inflammatory response, in Kidney (PMID 37865952)
- Caffeine inhibits the reaction [Dietary Fats results in increased L-aspartate:2-oxoglutarate aminotransferase activity], in Serum (PMID 29249184)
- Caffeine promotes the reaction [Lipopolysaccharides results in increased leukocyte migration involved in inflammatory response], in Lung (PMID 29055810)
- Caffeine results in increased leukocyte migration involved in inflammatory response, in Adrenal Glands (PMID 30528684)
- Caffeine results in increased lipid biosynthetic process, in Fetus, Liver (PMID 24239806)
- Caffeine inhibits the reaction [[Dietary Fats affects lipid catabolic process] which results in increased abundance of Malondialdehyde], in Liver (PMID 29249184)
- Caffeine results in increased lipid catabolic process, in Adipocytes (PMID 16395657, 7256787)
- Caffeine results in increased lipid catabolic process, in Adipose Tissue (PMID 11508705)
- Caffeine results in increased lipid droplet formation, in Liver, Hepatocytes (PMID 30776459)
- Caffeine inhibits the reaction [[Cadmium results in increased lipid oxidation] which results in increased abundance of Malondialdehyde], in Testis (PMID 33372294)
- Caffeine promotes the reaction [potassium bromate results in increased lipid oxidation], in Kidney (PMID 37865952)
- [Caffeine promotes the reaction [potassium bromate results in increased lipid oxidation]] which results in increased abundance of Malondialdehyde, in Kidney (PMID 37865952)
- Caffeine results in increased lipid oxidation, in Kidney (PMID 37865952)
- [Caffeine results in increased lipid oxidation] which results in increased abundance of Malondialdehyde, in Kidney (PMID 37865952)
- naringin inhibits the reaction [[Caffeine promotes the reaction [potassium bromate results in increased lipid oxidation]] which results in increased abundance of Malondialdehyde], in Kidney (PMID 37865952)
- Caffeine results in decreased mitochondrion organization, in Fetus, Hepatocytes (PMID 30776459)
- Caffeine results in decreased mitochondrion organization, in Adrenal Glands (PMID 30528684)
- Caffeine affects multicellular organismal response to stress (PMID 24321341)
- Caffeine inhibits the reaction [Cadmium results in increased necrotic cell death], in Seminiferous Tubules (PMID 33372294)
- Caffeine results in increased negative regulation of aldosterone secretion, in Serum (PMID 29343424)
- Caffeine results in increased negative regulation of organ growth, in Adrenal Cortex (PMID 29343424)
- [Isoproterenol co-treated with Caffeine] results in decreased nitric oxide biosynthetic process, in Kidney (PMID 29447158)
- [Isoproterenol co-treated with Caffeine] results in decreased nitric oxide biosynthetic process, in Plasma (PMID 29447158)
- Caffeine affects nitric oxide metabolic process, in Kidney (PMID 37865952)
- [Caffeine affects nitric oxide metabolic process] which results in decreased abundance of Nitric Oxide, in Kidney (PMID 37865952)
- Caffeine inhibits the reaction [[Dietary Fats affects nitric oxide metabolic process] which results in increased abundance of Nitrogen Oxides], in Liver (PMID 29249184)
- naringin inhibits the reaction [[Caffeine affects nitric oxide metabolic process] which results in decreased abundance of Nitric Oxide], in Kidney (PMID 37865952)
- naringin inhibits the reaction [[[potassium bromate co-treated with Caffeine] affects nitric oxide metabolic process] which results in decreased abundance of Nitric Oxide], in Kidney (PMID 37865952)
- [potassium bromate co-treated with Caffeine] affects nitric oxide metabolic process, in Kidney (PMID 37865952)
- [[potassium bromate co-treated with Caffeine] affects nitric oxide metabolic process] which results in decreased abundance of Nitric Oxide, in Kidney (PMID 37865952)
- [Isoproterenol co-treated with Caffeine] results in decreased nitric-oxide synthase activity, in Kidney (PMID 29447158)
- Caffeine results in decreased ossification, in Fetus, Femur (PMID 30423288, 31874197)
- Caffeine results in decreased ossification, in Femur (PMID 31874197)
- Caffeine results in decreased osteoblast differentiation, in Fetus, Femur (PMID 31874197)
- Caffeine results in decreased osteoblast differentiation, in Femur (PMID 31874197)
- Caffeine affects podocyte development, in Fetus, Kidney (PMID 31306741)
- Caffeine results in decreased positive regulation of adipose tissue development (PMID 28111094)
- Caffeine results in increased positive regulation of apoptotic process, in Fetus, Hippocampus, Cell Line, Transformed (PMID 35917217)
- Caffeine results in increased positive regulation of apoptotic process, in Brain (PMID 34590332)
- Caffeine results in decreased positive regulation of cell population proliferation, in Brain (PMID 34590332)
- Caffeine promotes the reaction [Lipopolysaccharides results in increased positive regulation of cholesterol metabolic process], in Adrenal Glands (PMID 29958987)
- Caffeine promotes the reaction [[Lipopolysaccharides results in increased positive regulation of cholesterol metabolic process] which results in decreased abundance of Cholesterol Esters], in Adrenal Glands (PMID 29958987)
- Caffeine results in increased positive regulation of cholesterol metabolic process, in Adrenal Glands (PMID 29958987)
- [Caffeine results in increased positive regulation of cholesterol metabolic process] which results in increased abundance of Cholesterol, in Adrenal Glands (PMID 29958987)
- Lipopolysaccharides inhibits the reaction [Caffeine results in increased positive regulation of cholesterol metabolic process], in Adrenal Glands (PMID 29958987)
- Lipopolysaccharides inhibits the reaction [[Caffeine results in increased positive regulation of cholesterol metabolic process] which results in increased abundance of Cholesterol], in Adrenal Glands (PMID 29958987)
- Caffeine promotes the reaction [Lipopolysaccharides results in increased positive regulation of corticosterone secretion], in Serum (PMID 29958987)
- Caffeine results in increased positive regulation of corticosterone secretion, in Serum (PMID 29343424)
- Caffeine results in increased positive regulation of estradiol secretion, in Serum (PMID 28111094)
- Caffeine results in increased positive regulation of estradiol secretion, in Granulosa Cells, Cells, Cultured (PMID 28111094)
- Caffeine results in increased positive regulation of gamma-aminobutyric acid secretion, in Fetus, Hippocampus, Cell Line, Transformed (PMID 35917217)
- Caffeine results in increased positive regulation of glutamate secretion, in Fetus, Hippocampus, Cell Line, Transformed (PMID 35917217)
- Caffeine promotes the reaction [Lipopolysaccharides results in increased positive regulation of inflammatory response], in Lung (PMID 29055810)
- Caffeine results in decreased positive regulation of multicellular organism growth (PMID 28111094)
- Caffeine results in increased positive regulation of multicellular organism growth, in Body Regions (PMID 31568846)
- Caffeine results in increased positive regulation of neuronal action potential, in Embryo, Mammalian, Hippocampus, Neurons, Cells, Cultured (PMID 34536444)
- Caffeine results in decreased positive regulation of organ growth, in Ovary (PMID 28111094)
- caffeic acid inhibits the reaction [Caffeine results in increased positive regulation of P-type sodium:potassium-exchanging transporter activity], in Brain, Subcellular Fractions (PMID 28465162)
- Caffeine promotes the reaction [caffeic acid results in increased positive regulation of P-type sodium:potassium-exchanging transporter activity], in Brain, Subcellular Fractions (PMID 28465162)
- Caffeine results in increased positive regulation of P-type sodium:potassium-exchanging transporter activity, in Brain, Subcellular Fractions (PMID 28465162)
- Caffeine results in increased positive regulation of reactive oxygen species biosynthetic process, in Brain (PMID 34590332)
- Caffeine inhibits the reaction [Adenosine results in decreased positive regulation of urine volume], in Liver (PMID 21076499)
- Caffeine inhibits the reaction [Thioacetamide results in decreased positive regulation of urine volume], in Liver (PMID 21076499)
- Caffeine results in increased positive regulation of urine volume, in Liver (PMID 21076499)
- Caffeine results in decreased protein kinase A signaling, in Fetus, Hippocampus (PMID 35917217)
- Caffeine results in decreased protein kinase A signaling, in Fetus, Hippocampus, Cell Line, Transformed (PMID 35917217)
- Caffeine affects purine nucleotide metabolic process, in Kidney (PMID 37865952)
- [Caffeine affects purine nucleotide metabolic process] which results in increased abundance of Uric Acid, in Kidney (PMID 37865952)
- naringin inhibits the reaction [[Caffeine affects purine nucleotide metabolic process] which results in increased abundance of Uric Acid], in Kidney (PMID 37865952)
- naringin inhibits the reaction [[[potassium bromate co-treated with Caffeine] affects purine nucleotide metabolic process] which results in increased abundance of Uric Acid], in Kidney (PMID 37865952)
- [potassium bromate co-treated with Caffeine] affects purine nucleotide metabolic process, in Kidney (PMID 37865952)
- [[potassium bromate co-treated with Caffeine] affects purine nucleotide metabolic process] which results in increased abundance of Uric Acid, in Kidney (PMID 37865952)
- Caffeine inhibits the reaction [[Cadmium results in increased reactive oxygen species metabolic process] which results in increased abundance of Reactive Oxygen Species], in Testis (PMID 33372294)
- Caffeine results in increased regulation of blood pressure, in Cardiovascular System (PMID 1860718, 3020089)
- Caffeine affects regulation of cholesterol metabolic process (PMID 24321341)
- Caffeine affects regulation of glucose metabolic process, in Serum (PMID 24321341)
- [Caffeine co-treated with Ephedrine] results in increased regulation of heart rate, in Cardiovascular System (PMID 15653753)
- Caffeine affects regulation of metabolic process, in Serum (PMID 31568846)
- [Caffeine affects regulation of metabolic process] which affects the abundance of Arachidonic Acid, in Serum (PMID 31568846)
- [Caffeine affects regulation of metabolic process] which affects the abundance of Cortodoxone, in Serum (PMID 31568846)
- [Caffeine affects regulation of metabolic process] which affects the abundance of Palmitoylcarnitine, in Serum (PMID 31568846)
- [Caffeine affects regulation of metabolic process] which affects the abundance of Phenylalanine, in Serum (PMID 31568846)
- [Caffeine affects regulation of metabolic process] which affects the abundance of sphingosine 1-phosphate, in Serum (PMID 31568846)
- [Caffeine affects regulation of metabolic process] which results in decreased abundance of 3-(indol-3-yl)propionic acid, in Serum (PMID 31568846)
- [Caffeine affects regulation of metabolic process] which results in decreased abundance of allocholic acid, in Serum (PMID 31568846)
- [Caffeine affects regulation of metabolic process] which results in decreased abundance of Arginine, in Serum (PMID 31568846)
- [Caffeine affects regulation of metabolic process] which results in decreased abundance of Bilirubin, in Serum (PMID 31568846)
- [Caffeine affects regulation of metabolic process] which results in decreased abundance of carbamic acid, in Serum (PMID 31568846)
- [Caffeine affects regulation of metabolic process] which results in decreased abundance of Chenodeoxycholic Acid, in Serum (PMID 31568846)
- [Caffeine affects regulation of metabolic process] which results in decreased abundance of Glycocholic Acid, in Serum (PMID 31568846)
- [Caffeine affects regulation of metabolic process] which results in decreased abundance of Kynurenine, in Serum (PMID 31568846)
- [Caffeine affects regulation of metabolic process] which results in decreased abundance of Methacholine Chloride, in Serum (PMID 31568846)
- [Caffeine affects regulation of metabolic process] which results in decreased abundance of N(delta)-acetylornithine, in Serum (PMID 31568846)
- [Caffeine affects regulation of metabolic process] which results in decreased abundance of N,N-dimethylarginine, in Serum (PMID 31568846)
- [Caffeine affects regulation of metabolic process] which results in decreased abundance of oleylamide, in Serum (PMID 31568846)
- [Caffeine affects regulation of metabolic process] which results in decreased abundance of Pantothenic Acid, in Serum (PMID 31568846)
- [Caffeine affects regulation of metabolic process] which results in decreased abundance of Phosphatidylcholines, in Serum (PMID 31568846)
- [Caffeine affects regulation of metabolic process] which results in decreased abundance of Phosphatidylethanolamines, in Serum (PMID 31568846)
- [Caffeine affects regulation of metabolic process] which results in decreased abundance of Tryptophan, in Serum (PMID 31568846)
- [Caffeine affects regulation of metabolic process] which results in decreased abundance of Tyrosine, in Serum (PMID 31568846)
- [Caffeine affects regulation of metabolic process] which results in decreased abundance of Ursodeoxycholic Acid, in Serum (PMID 31568846)
- [Caffeine affects regulation of metabolic process] which results in increased abundance of 11-methyleneprostaglandin D2, in Serum (PMID 31568846)
- [Caffeine affects regulation of metabolic process] which results in increased abundance of 3-deazaneplanocin, in Serum (PMID 31568846)
- [Caffeine affects regulation of metabolic process] which results in increased abundance of Adrenochrome, in Serum (PMID 31568846)
- [Caffeine affects regulation of metabolic process] which results in increased abundance of hippuric acid, in Serum (PMID 31568846)
- [Caffeine affects regulation of metabolic process] which results in increased abundance of Indican, in Serum (PMID 31568846)
- [Caffeine affects regulation of metabolic process] which results in increased abundance of Platelet Activating Factor, in Serum (PMID 31568846)
- [Caffeine affects regulation of metabolic process] which results in increased abundance of Theophylline, in Serum (PMID 31568846)
- Caffeine inhibits the reaction [1-Methyl-4-phenylpyridinium results in decreased regulation of mitochondrial membrane potential], in PC12 Cells (PMID 21081844)
- Caffeine inhibits the reaction [ATG7 mutant form results in decreased regulation of mitochondrial membrane potential], in PC12 Cells (PMID 21081844)
- Caffeine inhibits the reaction [Doxorubicin affects regulation of mitochondrial membrane potential], in Myocytes, Cardiac, Cells, Cultured (PMID 30377735)
- Caffeine promotes the reaction [1-Methyl-4-phenylpyridinium results in decreased regulation of mitochondrial membrane potential], in PC12 Cells (PMID 21081844)
- Caffeine results in decreased regulation of mitochondrial membrane potential, in PC12 Cells (PMID 21081844)
- Caffeine affects regulation of triglyceride metabolic process, in Serum (PMID 24321341)
- [Isoproterenol co-treated with Caffeine] affects regulation of vasoconstriction, in Kidney (PMID 29447158)
- Caffeine results in increased release of sequestered calcium ion into cytosol by sarcoplasmic reticulum, in Myocytes, Cardiac, Cells, Cultured (PMID 25937560)
- Oxygen deficiency inhibits the reaction [Caffeine results in increased release of sequestered calcium ion into cytosol by sarcoplasmic reticulum], in Myocytes, Cardiac, Cells, Cultured (PMID 25937560)
- Trimetazidine inhibits the reaction [Oxygen deficiency inhibits the reaction [Caffeine results in increased release of sequestered calcium ion into cytosol by sarcoplasmic reticulum]], in Myocytes, Cardiac, Cells, Cultured (PMID 25937560)
- Caffeine results in increased response to lipopolysaccharide, in Lung (PMID 29055810)
- Caffeine results in increased response to lipopolysaccharide, in Adrenal Glands (PMID 29958987)
- [Caffeine co-treated with caffeic acid] results in increased sequestering of copper ion, in Brain, Subcellular Fractions (PMID 28465162)
- [Caffeine co-treated with caffeic acid] results in increased sequestering of iron ion, in Brain, Subcellular Fractions (PMID 28465162)
- Caffeine inhibits the reaction [Cadmium results in decreased spermatogenesis], in Seminiferous Tubules (PMID 33372294)
- Caffeine inhibits the reaction [[Cadmium affects testosterone biosynthetic process] which results in decreased abundance of Testosterone], in Testis (PMID 33372294)
- Caffeine results in decreased trans-synaptic signaling, in Embryo, Mammalian, Hippocampus, Neurons, Cells, Cultured (PMID 34536444)
- Caffeine results in decreased triglyceride biosynthetic process, in Serum (PMID 30776459)
- Caffeine results in decreased triglyceride biosynthetic process, in Fetus, Serum (PMID 30776459)
- Caffeine results in increased triglyceride biosynthetic process, in Liver (PMID 30776459)
- Caffeine results in increased triglyceride biosynthetic process, in Fetus, Hepatocytes (PMID 30776459)
- Caffeine inhibits the reaction [[Dietary Fats affects triglyceride metabolic process] which results in increased abundance of Triglycerides], in Serum (PMID 29249184)
- Aclarubicin inhibits the reaction [Caffeine results in increased vasoconstriction], in Aorta (PMID 8932688)
- [Caffeine results in increased abundance of Calcium] which results in increased vasoconstriction, in Aorta (PMID 23177664)
- Caffeine results in increased vasoconstriction, in Aorta (PMID 23177664, 8932688)
- Ryanodine inhibits the reaction [Caffeine results in increased vasoconstriction], in Aorta (PMID 23177664)
- Tetracaine inhibits the reaction [Caffeine results in increased vasoconstriction], in Aorta (PMID 23177664)
